MNXR174595: Mg2+-ATPase

Reaction: H(+) (MNXM1) [side 1] + 1,2-di-(9Z,12Z,15Z-octadecatrienoyl)-sn-glycero-3-phospho-1D-myo-inositol (MNXM32584) [side 2] + ADP (MNXM40333) [side 1] + phosphate (MNXM9) [side 1] = 1,2-di-(9Z,12Z,15Z-octadecatrienoyl)-sn-glycero-3-phospho-1D-myo-inositol (MNXM32584) [side 1] + ATP (MNXM3) [side 1] + H2O (WATER) [side 1]
Mass and charge balanced. Transport between compartments.
Compounds:
- H(+) (MNXM1; mnx:PROTON), H, charge 1, SMILES [H+]
- 1,2-di-(9Z,12Z,15Z-octadecatrienoyl)-sn-glycero-3-phospho-1D-myo-inositol (MNXM32584; slm:000018934), C45H74O13P, charge -1, SMILES CC/C=C\C/C=C\C/C=C\CCCCCCCC(=O)OC[C@H](COP(=O)([O-])O[C@@H]1[C@H](O)[C@H](O)[C@@H](O)[C@H](O)[C@H]1O)OC(=O)CCCCCCC/C=C\C/C=C\C/C=C\CC
- ADP (MNXM40333; chebi:456216), C10H12N5O10P2, charge -3, SMILES NC1=NC=NC2=C1N=CN2[C@@H]1O[C@H](COP(=O)([O-])OP(=O)([O-])[O-])[C@@H](O)[C@H]1O
- phosphate (MNXM9; chebi:43474), HO4P, charge -2, SMILES [H]OP(=O)([O-])[O-]
- ATP (MNXM3; chebi:30616), C10H12N5O13P3, charge -4, SMILES NC1=NC=NC2=C1N=CN2[C@@H]1O[C@H](COP(=O)([O-])OP(=O)([O-])OP(=O)([O-])[O-])[C@@H](O)[C@H]1O
- H2O (WATER; mnx:WATER), H2O, charge 0, SMILES [H]O[H]
EC numbers: 3.6.3.1 (Transferred entry: 7.6.2.1)

The same reaction in each source database:
- ModelSEED rxn18268 (Mg2+-ATPase; 3.6.3.1-RXN.ce.metaexp.CPD-8331_CPD-8331; ATP phosphohydrolase (phospholipid-flipping); aminophospholipid-transporting ATPase; flippase; phospholipid-translocating ATPase): H2O [inside] + ATP [inside] + 1,2-(9Z,12Z,15Z-octadecatrienoyl)-sn-glycero-3-phospho-(1'-myo-inositol) [inside] = ADP [inside] + Phosphate [inside] + H+ [inside] + 1,2-(9Z,12Z,15Z-octadecatrienoyl)-sn-glycero-3-phospho-(1'-myo-inositol) [outside]
